Micro RNAs in Regulating PI3K/AKT Signaling Pathways in Glioblastoma
The Role of Micro RNAs in Regulating PI3K/AKT Signaling Pathways in Glioblastoma. Roshanak Ghaffarian Zirak, et al. Iran J Pathol. 2022 Spring;17(2):122-136. PMC9013863, F3

Schematic highlighting the mTOR complexes pathways and their downstream affect apoptosis in glioblastoma. TSC1 (Tuberous Sclerosis protein 1) and TSC2 can form a heterodimeric complex that inhibits the mTOR signaling pathway. RAPTOR and RICTOR are the main components of mTORC1 and mTORC2, respectively. The mTORC1 regulates protein synthesis by phosphorylating S6K1 and 4E-BP1, while mTOR2 affects gene expression, including SOX2, leading to cellular survival and tumor development

Possible Homo sapiens genes, matched automatically to the figure's text: TSC1, PDCD4, MIR652, RICTOR, MIR6071, SOX2
Possible Mus musculus genes, matched automatically to the figure's text: Tsc1, Mtor, Pdcd4, Mir652, Rictor, Sox2
